MNXR175234: nondiscriminating aspartyl-tRNA synthetase

Reaction: diphosphate (MNXM11) + AMP (MNXM728294) + ASPARTYL-ASX-TRNAS (MNXM730170) = L-aspartate (MNXM1364497) + ATP (MNXM3) + a tRNAAsx (MNXM88203)
Not balanced or not checked.
Compounds:
- diphosphate (MNXM11; chebi:33019), HO7P2, charge -3, SMILES [H]OP(=O)([O-])OP(=O)([O-])[O-]
- AMP (MNXM728294; chebi:456215), C10H12N5O7P, charge -2, SMILES NC1=NC=NC2=C1N=CN2[C@@H]1O[C@H](COP(=O)([O-])[O-])[C@@H](O)[C@H]1O
- ASPARTYL-ASX-TRNAS (MNXM730170; seedM:cpd22287), C32H39N12O24P3*, charge -3, SMILES [*]OP(=O)([O-])OC[C@H]1O[C@@H](N2C=CC(N)=NC2=O)[C@H](O)[C@@H]1OP(=O)([O-])OC[C@H]1O[C@@H](N2C=CC(N)=NC2=O)[C@H](O)[C@@H]1OP(=O)([O-])OC[C@H]1O[C@@H](N2C=NC3=C(N)N=CN=C32)[C@H](OC(=O)[C@@H]([NH3+])CC(=O)[O-])[C@@H]1O
- L-aspartate (MNXM1364497; chebi:29991), C4H6NO4, charge -1, SMILES [NH3+][C@@H](CC(=O)[O-])C(=O)[O-]
- ATP (MNXM3; chebi:30616), C10H12N5O13P3, charge -4, SMILES NC1=NC=NC2=C1N=CN2[C@@H]1O[C@H](COP(=O)([O-])OP(=O)([O-])OP(=O)([O-])[O-])[C@@H](O)[C@H]1O
- a tRNAAsx (MNXM88203; metacycM:ASX-tRNAs), C28H34N11O21P3*, charge -3, SMILES [*]OP(=O)([O-])OC[C@H]1O[C@@H](N2C=CC(N)=NC2=O)[C@H](O)[C@@H]1OP(=O)([O-])OC[C@H]1O[C@@H](N2C=CC(N)=NC2=O)[C@H](O)[C@@H]1OP(=O)([O-])OC[C@H]1O[C@@H](N2C=NC3=C(N)N=CN=C32)[C@H](O)[C@@H]1O
EC numbers: 6.1.1.23 (aspartate--tRNA(Asn) ligase)

The same reaction in each source database:
- ModelSEED rxn18994 (nondiscriminating aspartyl-tRNA synthetase; 6.1.1.23-RXN.c; L-aspartate:tRNAAsx ligase (AMP-forming); aspartate-tRNAAsn ligase): ATP + L-Aspartate + ASX-tRNAs = PPi + AMP + H+ + ASPARTYL-ASX-TRNAS
